Phospholipid metabolism in Streptococcus pneumoniae (strain ATCC 700669 / Spain 23F-1)

Class: Lipid metabolism

Member: Phosphate acyltransferase, gene plsX (SPN23F00550), UniProt B8ZJM1, EC 2.3.1.274
  a fatty acyl-[ACP] + phosphate = an acyl phosphate + holo-[ACP] [RHEA:42292]
  Location: Cytoplasm
  Evidence for the pathway: by sequence model
Member: Glycerol-3-phosphate acyltransferase, gene plsY (SPN23F07730), UniProt B8ZNQ1, EC 2.3.1.275
  an acyl phosphate + sn-glycerol 3-phosphate = a 1-acyl-sn-glycero-3-phosphate + phosphate [RHEA:34075]
  Location: Cell membrane; Multi-pass membrane protein
  Evidence for the pathway: by sequence model
